Pathway: L-methionine biosynthesis via de novo pathway
Organism: Xylella fastidiosa (strain M23)

Class: Amino-acid biosynthesis

Sub-pathway: L-methionine from L-homocysteine (MetE route)
Step 1 of 1: 5-methyltetrahydropteroyltriglutamate--homocysteine methyltransferase, gene metE (XfasM23_1392), UniProt B2I621, EC 2.1.1.14
  5-methyltetrahydropteroyltri-L-glutamate + L-homocysteine = tetrahydropteroyltri-L-glutamate + L-methionine [RHEA:21196]
  Cofactors: Zn(2+)
  Evidence for the pathway: by sequence model
